(O,O-diisopropyl phosphoryl-L-tryptophan)(2)-L-lysine methyl ester
Homo sapiens, Comparative Toxicogenomics Database, MeSH C511841

Effects on cell and tissue processes:
- (O,O-diisopropyl phosphoryl-L-tryptophan)(2)-L-lysine methyl ester results in increased apoptotic process, in K562 Cells (PMID 15820068)
